Mechanistic schematic model of action of circRNA_SLC8A1 in macrophages against Mtb infection
circRNA_SLC8A1 promotes the survival of mycobacterium tuberculosis in macrophages by upregulating expression of autophagy-related protein SQSTM1/p62 to activate the NF-κB pathway. Zhenyun Li, et al. Sci Rep. 2024;14(NA). PMC10909944, F9

The mechanistic schematic model of action of circRNA_SLC8A1 in macrophages against Mtb infection. Briefly, circRNA_SLC8A1 sponged miR‐20b‐5p to upregulate SQSTM1/p62 expression, further activating the NF-κB signaling pathway to inhibit macrophage apoptosis and promote Mtb survival in macrophages

Text mining of the figure suggests these Homo sapiens genes: SQSTM1, IL6, TNF
